PI3K-AKT and Hippo pathways play important roles in the regulation of ovarian tumor cell proliferation and PD-L1 expression
Loss of LATS1 and LATS2 promotes ovarian tumor formation by enhancing AKT activity and PD-L1 expression. Yalun Zhu, et al. Oncogene. 2025 Apr 12;44(27). PMC12206661, F7

When Hippo signaling is on, the active Lats1/2 phosphorylates YAP/TAZ and leads to their degradation. When Lats1/2 is deleted, the unphosphorylated (active) YAP/TAZ translocate into the cell nucleus and promotes Cd274 (PD-L1) expression. The active YAP/TAZ also inhibits PTEN expression and thereby increases AKT signaling, which also leads to upregulated PD-L1 expression

Possible Homo sapiens genes, matched automatically to the figure's text: LATS2, LATS1, LAT, LAT2, PTEN
